SCO5785 regulon
Streptomyces coelicolor A3(2), Abasy Atlas

Activated targets (26):
- SCO0459: weak evidence
- SCO6197: weak evidence
- SCO5028: weak evidence
- SCO3774: weak evidence
- relA (SCO1513), GTP pyrophosphokinase: weak evidence
- SCO6198: weak evidence
- SCO6282, 3-oxoacyl-[acyl-carrier protein] reductase: weak evidence
- SCO6199: weak evidence
- SCO4175: weak evidence
- SCO5881, response regulator: weak evidence
- SCO1839: weak evidence
- SCO6040: weak evidence
- SCO0177: weak evidence
- SCO7399: weak evidence
- SCO6717: weak evidence
- SCO7400: weak evidence
- SCO5074, dehydratase: weak evidence
- actII-4 (SCO5085), actinorhodin cluster activator protein: weak evidence
- SCO1860: weak evidence
- SCO0499: weak evidence
- SCO1773: weak evidence
- SCO2780: weak evidence
- SCO0865: weak evidence
- SCO6624: weak evidence
- SCO0297: weak evidence
- sti1 (SCO0762): weak evidence

Repressed targets (42):
- rpsE (SCO4719): weak evidence
- tap (SCO1230): weak evidence
- rplX (SCO4713): weak evidence
- SCO2634, hypothetical protein: weak evidence
- rplR (SCO4718): weak evidence
- rpsJ (SCO4701): weak evidence
- rplP (SCO4709): weak evidence
- rplQ (SCO4730): weak evidence
- rplN (SCO4712): weak evidence
- rpsS (SCO4706): weak evidence
- rpsQ (SCO4711): weak evidence
- rplF (SCO4717): weak evidence
- SCO4253: weak evidence
- rplE (SCO4714): weak evidence
- rplB (SCO4705): weak evidence
- rplC (SCO4702): weak evidence
- rspG (SCO4660): weak evidence
- SCO1814: weak evidence
- SCO5999: weak evidence
- rpmJ1 (SCO4726): weak evidence
- SCO6109: weak evidence
- SCO6108: weak evidence
- rplW (SCO4704): weak evidence
- ectA (SCO1864): weak evidence
- SCO1088: weak evidence
- SCO4561: weak evidence
- rpsC (SCO4708): weak evidence
- SCO5778: weak evidence
- proS (SCO5699): weak evidence
- rplV (SCO4707): weak evidence
- rpoA (SCO4729): weak evidence
- atpH (SCO5370): weak evidence
- SCO5032, alkyl hydroperoxide reductase: weak evidence
- rpsH (SCO4716): weak evidence
- rpmD (SCO4720): weak evidence
- msrA (SCO4956): weak evidence
- add2 (SCO7268): weak evidence
- clpP2 (SCO2618): weak evidence
- efp (SCO1491): weak evidence
- clpP1 (SCO2619): weak evidence
- ileS (SCO2076): weak evidence
- rpmC (SCO4710): weak evidence
